EC 2.3.1.1: amino-acid N-acetyltransferase

Other names: N-acetylglutamate synthase
Class: Transferases (EC 2.-.-.-) > Acyltransferases (EC 2.3.-.-) > Transferring groups other than amino-acyl groups (EC 2.3.1.-)
Reaction catalysed:
- L-glutamate + acetyl-CoA = N-acetyl-L-glutamate + CoA + H(+)
Rhea reactions: L-glutamate + acetyl-CoA = N-acetyl-L-glutamate + CoA + H(+) (RHEA:24292)
Comments:
- Also acts with L-aspartate and, more slowly, with some other amino acids.
Pathways recorded on its proteins:
- Amino-acid biosynthesis; L-arginine biosynthesis; N(2)-acetyl-L-ornithine from L-glutamate (323)
- Amino-acid biosynthesis; L-arginine biosynthesis; L-ornithine and N-acetyl-L-glutamate from L-glutamate and N(2)-acetyl-L-ornithine (cyclic) (212)
- Amino-acid biosynthesis; L-arginine biosynthesis; L-arginine from L-ornithine and carbamoyl phosphate (2)

Swiss-Prot proteins (324 in 267 organisms):
- Acinetobacter baylyi (strain ATCC 33305 / BD413 / ADP1): argJ (Q6FED8)
- Actinobacillus pleuropneumoniae serotype 3 (strain JL03): argA (B0BNY0)
- Actinobacillus pleuropneumoniae serotype 5b (strain L20): argA (A3N062)
- Actinobacillus pleuropneumoniae serotype 7 (strain AP76): argA (B3GXD3)
- Actinobacillus succinogenes (strain ATCC 55618 / DSM 22257 / CCUG 43843 / 130Z): argA (A6VMR4)
- Aeromonas hydrophila subsp. hydrophila (strain ATCC 7966 / DSM 30187 / BCRC 13018 / CCUG 14551 / JCM 1027 / KCTC 2358 / NCIMB 9240 / NCTC 8049): argA (A0KLC8)
- Aeromonas salmonicida (strain A449): argA (A4SNY1)
- Agrobacterium fabrum (strain C58 / ATCC 33970) (Agrobacterium tumefaciens (strain C58)): argJ (Q8UA56)
- Ajellomyces capsulatus (strain G186AR / H82 / ATCC MYA-2454 / RMSCC 2432) (Darling's disease fungus) (Histoplasma capsulatum): HCBG_02095 (C0NE02)
- Ajellomyces capsulatus (strain H143) (Darling's disease fungus) (Histoplasma capsulatum): HCDG_09319 (C6HSY8)
- Ajellomyces dermatitidis (strain ER-3 / ATCC MYA-2586) (Blastomyces dermatitidis): BDCG_09234 (C5GXZ4)
- Aliivibrio fischeri (strain ATCC 700601 / ES114) (Vibrio fischeri): argA (Q5E7B6)
- Aliivibrio fischeri (strain MJ11) (Vibrio fischeri): argA (B5FAS8)
- Aquifex aeolicus (strain VF5): argJ (O67100)
- Arabidopsis thaliana (Mouse-ear cress): At2g37500 (Q9ZUR7), NAGS1 (Q84JF4), NAGS2 (B5X4Z4)
- Archaeoglobus fulgidus (strain ATCC 49558 / DSM 4304 / JCM 9628 / NBRC 100126 / VC-16): argJ (O29118)
- Aromatoleum aromaticum (strain DSM 19018 / LMG 30748 / EbN1) (Azoarcus sp. (strain EbN1)): argJ (Q5P706)
- Arthroderma otae (strain ATCC MYA-4605 / CBS 113480) (Microsporum canis): MCYG_01725 (C5FHS6)
- Aspergillus clavatus (strain ATCC 1007 / CBS 513.65 / DSM 816 / NCTC 3887 / NRRL 1 / QM 1276 / 107): ACLA_012400 (A1CAP4), arg2 (A1C6J2)
- Aspergillus fischeri (strain ATCC 1020 / DSM 3700 / CBS 544.65 / FGSC A1164 / JCM 1740 / NRRL 181 / WB 181) (Neosartorya fischeri): NFIA_079180 (A1DF20), arg2 (A1DH62)
- Aspergillus flavus (strain ATCC 200026 / FGSC A1120 / IAM 13836 / NRRL 3357 / JCM 12722 / SRRC 167): AFLA_061910 (B8NEJ3), arg2 (B8NG97)
- Aspergillus fumigatus (strain ATCC MYA-4609 / CBS 101355 / FGSC A1100 / Af293) (Neosartorya fumigata): AFUA_5G08120 (Q4WUE0), arg2 (Q4X122)
- Aspergillus fumigatus (strain CBS 144.89 / FGSC A1163 / CEA10) (Neosartorya fumigata): AFUB_055650 (B0Y3W4), arg2 (B0XSH8)
- Aspergillus nidulans (strain FGSC A4 / ATCC 38163 / CBS 112.46 / NRRL 194 / M139) (Emericella nidulans): ornA (Q5AVF8), arg2 (Q5B0R3)
- Aspergillus niger (strain ATCC MYA-4892 / CBS 513.88 / FGSC A1513): An03g04330 (A2QGS5), arg2 (A2QGF0)
- Aspergillus oryzae (strain ATCC 42149 / RIB 40) (Yellow koji mold): AO090701000729 (Q2U7R8), arg2 (Q2UES9)
- Aspergillus terreus (strain NIH 2624 / FGSC A1156): ATEG_08315 (Q0CDB9), arg2 (Q0CY06)
- Azotobacter vinelandii (strain DJ / ATCC BAA-1303): argA (C1DJG1)
- Bacillus amyloliquefaciens (Bacillus velezensis): argJ (Q9ZJ14)
- Bacillus anthracis: argJ (Q81M96)
- Bacillus cereus (strain ATCC 10987 / NRS 248): argJ (P62057)
- Bacillus cereus (strain ATCC 14579 / DSM 31 / CCUG 7414 / JCM 2152 / NBRC 15305 / NCIMB 9373 / NCTC 2599 / NRRL B-3711): argJ (Q818W0)
- Bacillus cereus (strain ZK / E33L): argJ (Q635F1)
- Bacillus licheniformis (strain ATCC 14580 / DSM 13 / JCM 2505 / CCUG 7422 / NBRC 12200 / NCIMB 9375 / NCTC 10341 / NRRL NRS-1264 / Gibson 46): argJ (Q65LE9)
- Bacillus subtilis (strain 168): argJ (P36843)
- Bacillus thuringiensis subsp. konkukian (strain 97-27): argJ (Q6HE29)
- Bartonella henselae (strain ATCC 49882 / DSM 28221 / CCUG 30454 / Houston 1) (Rochalimaea henselae): argJ (Q6G5T6)
- Bartonella quintana (strain Toulouse) (Rochalimaea quintana): argJ (Q6G0Q6)
- Bifidobacterium longum (strain NCC 2705): argJ (Q8G5F0)
- Blastomyces gilchristii (strain SLH14081) (Blastomyces dermatitidis): BDBG_08504 (C5K110)
- Bordetella bronchiseptica (strain ATCC BAA-588 / NCTC 13252 / RB50) (Alcaligenes bronchisepticus): argJ (Q7WF54)
- Bordetella parapertussis (strain 12822 / ATCC BAA-587 / NCTC 13253): argJ (Q7W3S6)
- Bordetella pertussis (strain Tohama I / ATCC BAA-589 / NCTC 13251): argJ (Q7VSW3)
- Botrytis cinerea (strain B05.10) (Noble rot fungus) (Botryotinia fuckeliana): BC1G_06543 (A6S146), BC1G_09566 (A6S9T6), arg2 (A6SG85)
- Bradyrhizobium diazoefficiens (strain JCM 10833 / BCRC 13528 / IAM 13628 / NBRC 14792 / USDA 110): argJ (P59610)
- Brucella abortus biovar 1 (strain 9-941): argJ (Q57AV8)
- Brucella melitensis biotype 1 (strain ATCC 23456 / CCUG 17765 / NCTC 10094 / 16M): argJ (Q8YJF9)
- Brucella suis biovar 1 (strain 1330): argJ (Q8FYE2)
- Buchnera aphidicola subsp. Acyrthosiphon pisum (strain APS) (Acyrthosiphon pisum symbiotic bacterium): argA (O66143)
- Buchnera aphidicola subsp. Schizaphis graminum (strain Sg): argA (P59099)
- Burkholderia lata (strain ATCC 17760 / DSM 23089 / LMG 22485 / NCIMB 9086 / R18194 / 383): argJ (Q39JW0)
- Burkholderia mallei (strain ATCC 23344): argJ (Q62GT9)
- Burkholderia pseudomallei (strain 1710b): argJ (Q3JNE9)
- Burkholderia pseudomallei (strain K96243): argJ (Q63QK7)
- Caldanaerobacter subterraneus subsp. tengcongensis (strain DSM 15242 / JCM 11007 / NBRC 100824 / MB4) (Thermoanaerobacter tengcongensis): argJ (Q8R7B9)
- Candida albicans (strain SC5314 / ATCC MYA-2876) (Yeast): ECM42 (Q5AH38), ARG2 (Q59MB6)
- Candida albicans (strain WO-1) (Yeast): CAWG_05565 (C4YTS0)
- Candida dubliniensis (strain CD36 / ATCC MYA-646 / CBS 7987 / NCPF 3949 / NRRL Y-17841) (Yeast): CD36_71970 (B9WK98), ARG2 (B9W7S3)
- Candida glabrata (strain ATCC 2001 / BCRC 20586 / JCM 3761 / NBRC 0622 / NRRL Y-65 / CBS 138) (Yeast) (Nakaseomyces glabratus): CAGL0F06501g (Q6FU44), ARG2 (Q6FS75)
- Candida tropicalis (strain ATCC MYA-3404 / T1) (Yeast): CTRG_05048 (C5MG55)
- Carboxydothermus hydrogenoformans (strain ATCC BAA-161 / DSM 6008 / Z-2901): argJ (Q3A9W1)
- Caulobacter vibrioides (strain ATCC 19089 / CIP 103742 / CB 15) (Caulobacter crescentus): argJ (Q9A3Y4)
- Chaetomium globosum (strain ATCC 6205 / CBS 148.51 / DSM 1962 / NBRC 6347 / NRRL 1970) (Soil fungus): CHGG_02627 (Q2HAX7)
- Chlorobaculum tepidum (strain ATCC 49652 / DSM 12025 / NBRC 103806 / TLS) (Chlorobium tepidum): argJ (P59611)
- Chlorobium chlorochromatii (strain CaD3): argJ (Q3ASI6)
- Chromobacterium violaceum (strain ATCC 12472 / DSM 30191 / JCM 1249 / CCUG 213 / NBRC 12614 / NCIMB 9131 / NCTC 9757 / MK): argJ (Q7P0T8)
- Citrullus lanatus (Watermelon) (Citrullus vulgaris): Q3C251
- Clavispora lusitaniae (strain ATCC 42720) (Yeast) (Candida lusitaniae): CLUG_03318 (C4Y584)
- Clostridium acetobutylicum (strain ATCC 824 / DSM 792 / JCM 1419 / IAM 19013 / LMG 5710 / NBRC 13948 / NRRL B-527 / VKM B-1787 / 2291 / W): argJ1 (Q97GH6), argJ2 (Q97ET6)
- Coccidioides immitis (strain RS) (Valley fever fungus): ARG2 (Q1DNE1)
- Coccidioides posadasii (strain C735) (Valley fever fungus): CPC735_027380 (C5P7K2)
- Colwellia psychrerythraea (strain 34H / ATCC BAA-681) (Vibrio psychroerythus): argJ (Q486G0)
- Coprinopsis cinerea (strain Okayama-7 / 130 / ATCC MYA-4618 / FGSC 9003) (Inky cap fungus) (Hormographiella aspergillata): CC1G_08401 (A8NAN2), ARG2 (A8N2M6)
- Corynebacterium diphtheriae (strain ATCC 700971 / NCTC 13129 / Biotype gravis): argJ (P62059)
- Corynebacterium efficiens (strain DSM 44549 / YS-314 / AJ 12310 / JCM 11189 / NBRC 100395): argJ (Q8FTN4)
- Corynebacterium glutamicum (Brevibacterium saccharolyticum): argJ (P62058)
- Corynebacterium glutamicum (strain ATCC 13032 / DSM 20300 / JCM 1318 / BCRC 11384 / CCUG 27702 / LMG 3730 / NBRC 12168 / NCIMB 10025 / NRRL B-2784 / 534): argJ (Q59280)
- Corynebacterium jeikeium (strain K411): argJ (Q4JW03)
- Cryptococcus deneoformans (strain B-3501A) (Cryptococcus neoformans var. neoformans serotype D): CNBD2760 (P0CM21), ARG2 (P0CM19)
- Cryptococcus deneoformans (strain JEC21 / ATCC MYA-565) (Cryptococcus neoformans var. neoformans serotype D): CND03570 (P0CM20), ARG2 (P0CM18)
- Cupriavidus pinatubonensis (strain JMP 134 / LMG 1197) (Cupriavidus necator (strain JMP 134)): argJ (Q46X04)
- Danio rerio (Zebrafish) (Brachydanio rerio): nags (E7FCP8)
- Debaryomyces hansenii (strain ATCC 36239 / CBS 767 / BCRC 21394 / JCM 1990 / NBRC 0083 / IGC 2968) (Yeast) (Torulaspora hansenii): DEHA2F19382g (Q6BKT4), ARG2 (Q6BZ43)
- Dechloromonas aromatica (strain RCB): argJ (Q47AB5)
- Dehalococcoides mccartyi (strain ATCC BAA-2266 / KCTC 15142 / 195) (Dehalococcoides ethenogenes (strain 195)): argJ (Q3Z731)
- Dehalococcoides mccartyi (strain CBDB1): argJ (Q3ZYG4)
- Deinococcus radiodurans (strain ATCC 13939 / DSM 20539 / JCM 16871 / CCUG 27074 / LMG 4051 / NBRC 15346 / NCIMB 9279 / VKM B-1422 / R1): argJ (Q9RTQ2)
- Desulfotalea psychrophila (strain LSv54 / DSM 12343): argJ (Q6AJL0)
- Dictyostelium discoideum (Social amoeba): argJ (Q54DY1)
- Ectopseudomonas mendocina (strain ymp) (Pseudomonas mendocina): argA (A4XP61)
- Edwardsiella ictaluri (strain 93-146): argA (C5BH95)
- Enterobacter sp. (strain 638): argA (A4WDZ5)
- Eremothecium gossypii (strain ATCC 10895 / CBS 109.51 / FGSC 9923 / NRRL Y-1056) (Yeast) (Ashbya gossypii): ADR138C (Q759Y5), ARG2 (Q75A07)
- Escherichia coli (strain K12): argA (P0A6C5)
- Escherichia coli O157:H7: argA (P0A6C7)
- Escherichia coli O6:H1 (strain CFT073 / ATCC 700928 / UPEC): argA (P0A6C6)
- Escherichia fergusonii (strain ATCC 35469 / DSM 13698 / CCUG 18766 / IAM 14443 / JCM 21226 / LMG 7866 / NBRC 102419 / NCTC 12128 / CDC 0568-73): argA (B7LW98)
- Fusarium vanettenii (strain ATCC MYA-4622 / CBS 123669 / FGSC 9596 / NRRL 45880 / 77-13-4) (Fusarium solani subsp. pisi): NECHADRAFT_96275 (C7YUB3)
- Geobacillus kaustophilus (strain HTA426): argJ (Q5L1V4)
- Geobacillus stearothermophilus (Bacillus stearothermophilus): argJ (Q07908)
- Geobacter sulfurreducens (strain ATCC 51573 / DSM 12127 / PCA): argJ (P62061)
- Gloeobacter violaceus (strain ATCC 29082 / PCC 7421): argJ (Q7NE46)
- Gluconobacter oxydans (strain 621H) (Gluconobacter suboxydans): argJ (Q5FQD0)
- Haemophilus ducreyi (strain 35000HP / ATCC 700724): argA (Q7VLN8)
- Halalkalibacterium halodurans (strain ATCC BAA-125 / DSM 18197 / FERM 7344 / JCM 9153 / C-125) (Bacillus halodurans): argJ (Q9K8V3)
- Helicobacter hepaticus (strain ATCC 51449 / 3B1): argJ (Q93EJ3)
- Heterostelium pallidum (strain ATCC 26659 / Pp 5 / PN500) (Cellular slime mold) (Polysphondylium pallidum): PPL_00785 (D3AXF4)
- Histoplasma mississippiense (Darling's disease fungus): HCAG_02997 (A6R040), ARG2 (A6RBX7)
- Homo sapiens (Human): NAGS (Q8N159)
- Kluyveromyces lactis (strain ATCC 8585 / CBS 2359 / DSM 70799 / NBRC 1267 / NRRL Y-1140 / WM37) (Yeast) (Candida sphaerica): KLLA0F26268g (Q6CII9), ARG2 (Q6CRT7)
- Komagataella pastoris (Yeast) (Pichia pastoris): ARG2 (Q595W7)
- Komagataella phaffii (strain GS115 / ATCC 20864) (Yeast) (Pichia pastoris): PAS_chr3_0176 (C4R3R8)
- Laccaria bicolor (strain S238N-H82 / ATCC MYA-4686) (Bicoloured deceiver) (Laccaria laccata var. bicolor): LACBIDRAFT_324786 (B0D316), ARG2 (B0CR45)
- Lachancea thermotolerans (strain ATCC 56472 / CBS 6340 / NRRL Y-8284) (Yeast) (Kluyveromyces thermotolerans): KLTH0B04488g (C5DCN3)
- Lactiplantibacillus plantarum (strain ATCC BAA-793 / NCIMB 8826 / WCFS1) (Lactobacillus plantarum): argJ (O08319)
- Lactococcus lactis subsp. lactis (strain IL1403) (Streptococcus lactis): argJ (Q9CHD4)
- Leptospira interrogans serogroup Icterohaemorrhagiae serovar Lai (strain 56601): argJ (Q8EYV8)
- Leptospira interrogans serogroup Icterohaemorrhagiae serovar copenhageni (strain Fiocruz L1-130): argJ (P62062)
- Listeria innocua serovar 6a (strain ATCC BAA-680 / CLIP 11262): argJ (Q92BB8)
- Listeria monocytogenes serotype 4b (strain F2365): argJ (Q71Z77)
- Listeria monocytogenes serovar 1/2a (strain ATCC BAA-679 / EGD-e): argJ (Q8Y6U2)
- Lodderomyces elongisporus (strain ATCC 11503 / CBS 2605 / JCM 1781 / NBRC 1676 / NRRL YB-4239) (Yeast) (Saccharomyces elongisporus): LELG_05508 (A5E7B9), ARG2 (A5DWN5)
- Malassezia globosa (strain ATCC MYA-4612 / CBS 7966) (Dandruff-associated fungus): MGL_3505 (A8Q9M0)
- Mannheimia succiniciproducens (strain KCTC 0769BP / MBEL55E): argA (Q65UJ9)
- Mesorhizobium japonicum (strain LMG 29417 / CECT 9101 / MAFF 303099) (Mesorhizobium loti (strain MAFF 303099)): argJ (Q98G72)
- Methylococcus capsulatus (strain ATCC 33009 / NCIMB 11132 / Bath): argJ (Q607S6)
- Meyerozyma guilliermondii (strain ATCC 6260 / CBS 566 / DSM 6381 / JCM 1539 / NBRC 10279 / NRRL Y-324) (Yeast) (Candida guilliermondii): PGUG_00255 (A5DAF0), ARG2 (A5DA88)
- Moritella abyssi: argHA (Q9K3D6)
- Moritella profunda: argHA (Q9K3D7)
- Mus musculus (Mouse): Nags (Q8R4H7)
- Mycobacterium bovis (strain ATCC BAA-935 / AF2122/97): argJ (P63572)
- Mycobacterium leprae (strain TN): argJ (Q9CC14)
- Mycobacterium tuberculosis (strain ATCC 25618 / H37Rv): argA (O33289), argJ (P9WPZ3)
- Mycobacterium tuberculosis (strain CDC 1551 / Oshkosh): argJ (P9WPZ2)
- Mycolicibacterium paratuberculosis (strain ATCC BAA-968 / K-10) (Mycobacterium paratuberculosis): argJ (P62063)
- Mycosarcoma maydis (Corn smut fungus) (Ustilago maydis): UMAG_10308 (P0CH65)
- Neisseria gonorrhoeae: argJ (P38434)
- Neisseria gonorrhoeae (strain ATCC 700825 / FA 1090): argJ (Q5F7I3)
- Neisseria meningitidis serogroup A / serotype 4A (strain DSM 15465 / Z2491): argA (Q9JW21), argJ (P63573)
- Neisseria meningitidis serogroup B (strain ATCC BAA-335 / MC58): argA (Q9JXU9), argJ (P63574)
- Neurospora crassa (strain ATCC 24698 / 74-OR23-1A / CBS 708.71 / DSM 1257 / FGSC 987): B9K17.150 (A7UWD5), arg-14 (Q1K8F6)
- Nitratidesulfovibrio vulgaris (strain ATCC 29579 / DSM 644 / CCUG 34227 / NCIMB 8303 / VKM B-1760 / Hildenborough) (Desulfovibrio vulgaris): argJ (P62060)
- Nitrobacter winogradskyi (strain ATCC 25391 / DSM 10237 / CIP 104748 / NCIMB 11846 / Nb-255): argJ (Q3SVN6)
- Nitrosococcus oceani (strain ATCC 19707 / BCRC 17464 / JCM 30415 / NCIMB 11848 / C-107): argJ (Q3J7A0)
- Nitrosomonas europaea (strain ATCC 19718 / CIP 103999 / KCTC 2705 / NBRC 14298): argJ (Q82SU1)
- Nocardia farcinica (strain IFM 10152): argJ (Q5YYF8)
- Nostoc sp. (strain PCC 7120 / SAG 25.82 / UTEX 2576): argJ1 (Q8YVA8), argJ2 (Q8YPF9)
- Oceanobacillus iheyensis (strain DSM 14371 / CIP 107618 / JCM 11309 / KCTC 3954 / HTE831): argJ (Q8CUN1)
- Oryza sativa subsp. indica (Rice): OsI_11009 (B8AL33)
- Oryza sativa subsp. japonica (Rice): Os03g0279400 (Q10N79)
- Ostreococcus lucimarinus (strain CCE9901): OSTLU_33128 (A4S1K1)
- Paracoccidioides brasiliensis (strain Pb03): PABG_05513 (C0SCV8)
- Paracoccidioides brasiliensis (strain Pb18): PADG_05827 (C1GEZ1)
- Paracoccidioides lutzii (strain ATCC MYA-826 / Pb01) (Paracoccidioides brasiliensis): PAAG_07327 (C1H986)
- Parastagonospora nodorum (strain SN15 / ATCC MYA-4574 / FGSC 10173) (Glume blotch fungus) (Phaeosphaeria nodorum): ARG2 (Q0U6Q5)
- Parasynechococcus marenigrum (strain WH8102): argJ (Q7U3S6)
- Pasteurella multocida (strain Pm70): argA (Q9CMJ6)
- Pectobacterium atrosepticum (strain SCRI 1043 / ATCC BAA-672) (Erwinia carotovora subsp. atroseptica): argA (Q6D8H5)
- Pectobacterium carotovorum subsp. carotovorum (strain PC1): argA (C6DAG1)
- Penicillium rubens (strain ATCC 28089 / DSM 1075 / NRRL 1951 / Wisconsin 54-1255) (Penicillium chrysogenum): Pc22g15960 (B6HQD4), arg2 (B6H6F3)
- Photobacterium profundum (strain SS9): argA (Q6LMZ6)
- Photorhabdus laumondii subsp. laumondii (strain DSM 15139 / CIP 105565 / TT01) (Photorhabdus luminescens subsp. laumondii): argA (Q7N8S4)
- Physcomitrium patens (Spreading-leaved earth moss) (Physcomitrella patens): PHYPADRAFT_213576 (A9SLE5)
- Phytophthora infestans (strain T30-4) (Potato late blight agent): PITG_04698 (D0N1U4)
- Podospora anserina (strain S / ATCC MYA-4624 / DSM 980 / FGSC 10383) (Pleurage anserina): Pa_2_2830 (B2B4X6), ARG2 (B2B2C5)
- Populus trichocarpa (Western balsam poplar) (Populus balsamifera subsp. trichocarpa): POPTRDRAFT_746969 (B9NAN0)
- Postia placenta (strain ATCC 44394 / Madison 698-R) (Brown rot fungus) (Poria monticola): POSPLDRAFT_134690 (B8PH83)
- Prochlorococcus marinus (strain MIT 9313): argJ (Q7V436)
- Prochlorococcus marinus (strain NATL2A): argJ (Q46I07)
- Prochlorococcus marinus (strain SARG / CCMP1375 / SS120): argJ (Q7VEF9)
- Prochlorococcus marinus subsp. pastoris (strain CCMP1986 / NIES-2087 / MED4): argJ (Q7V3M5)
- Proteus mirabilis (strain HI4320): argA (B4F2F5)
- Pseudomonas aeruginosa (strain ATCC 15692 / DSM 22644 / CIP 104116 / JCM 14847 / LMG 12228 / 1C / PRS 101 / PAO1): argA (P22567), argJ (Q9HW04)
- Pseudomonas aeruginosa (strain LESB58): argA (B7V594)
- Pseudomonas aeruginosa (strain UCBPP-PA14): argA (Q02EG0)
- Pseudomonas fluorescens (strain ATCC BAA-477 / NRRL B-23932 / Pf-5): argA (Q4K434), argJ (Q4K7C2)
- Pseudomonas fluorescens (strain Pf0-1): argA (Q3K4Z8), argJ (Q3K7U0)
- Pseudomonas fluorescens (strain SBW25): argA (C3K3V3)
- Pseudomonas paraeruginosa (strain DSM 24068 / PA7) (Pseudomonas aeruginosa (strain PA7)): argA (A6VDY0)
- Pseudomonas putida (Arthrobacter siderocapsulatus): argA (P0A100)
- Pseudomonas putida (strain ATCC 47054 / DSM 6125 / CFBP 8728 / NCIMB 11950 / KT2440): argA (P0A0Z9), argJ (P59612)
- Pseudomonas putida (strain GB-1): argA (B0KP70)
- Pseudomonas savastanoi pv. phaseolicola (strain 1448A / Race 6) (Pseudomonas syringae pv. phaseolicola (strain 1448A / Race 6)): argJ (Q48EG7)
- Pseudomonas syringae pv. syringae: argA (P61919)
- Pseudomonas syringae pv. syringae (strain B728a): argA (Q4ZZU5), argJ (Q4ZNZ9)
- Pseudomonas syringae pv. tomato (strain ATCC BAA-871 / DC3000): argA (Q88AR2), argJ (Q87WZ4)
- Psychrobacter arcticus (strain DSM 17307 / VKM B-2377 / 273-4): argJ (Q4FSF9)
- Pyrenophora tritici-repentis (strain Pt-1C-BFP) (Wheat tan spot fungus) (Drechslera tritici-repentis): PTRG_01175 (B2VVA8), arg2 (B2WME0)
- Pyricularia oryzae (strain 70-15 / ATCC MYA-4617 / FGSC 8958) (Rice blast fungus) (Magnaporthe oryzae): MGG_04210 (A4R5F6), ARG2 (A4RKF7)
- Ralstonia nicotianae (strain ATCC BAA-1114 / GMI1000) (Ralstonia solanacearum): argA (Q8XZZ5), argJ (Q8XVJ7)
- Rhizobium meliloti (strain 1021) (Ensifer meliloti) (Sinorhizobium meliloti): argJ (Q92MJ1)
- Rhodococcoides fascians (Rhodococcus fascians): argJ (P96426)
- Rhodopirellula baltica (strain DSM 10527 / NCIMB 13988 / SH1): argJ (Q7UUJ7)
- Rhodopseudomonas palustris (strain ATCC BAA-98 / CGA009): argJ (P62064)
- Ricinus communis (Castor bean): RCOM_1202350 (B9SZB6)
- Ruegeria pomeroyi (strain ATCC 700808 / DSM 15171 / DSS-3) (Silicibacter pomeroyi): argJ (Q5LWL6)
- Saccharomyces cerevisiae (strain ATCC 204508 / S288c) (Baker's yeast): ARG7 (Q04728), ARG2 (P40360)
- Saccharomyces cerevisiae (strain AWRI1631) (Baker's yeast): ARG7 (B5VPI9)
- Saccharomyces cerevisiae (strain JAY291) (Baker's yeast): ARG7 (C7GL62)
- Saccharomyces cerevisiae (strain Lalvin EC1118 / Prise de mousse) (Baker's yeast): ARG7 (C8ZER4)
- Saccharomyces cerevisiae (strain RM11-1a) (Baker's yeast): ARG7 (B3LLV5), ARG2 (B3LQ40)
- Saccharomyces cerevisiae (strain YJM789) (Baker's yeast): ARG7 (A6ZMC1), ARG2 (A6ZPQ2)
- Salmonella arizonae (strain ATCC BAA-731 / CDC346-86 / RSK2980): argA (A9MS91)
- Salmonella typhi: argA (Q8Z421)
- Salmonella typhimurium (strain LT2 / SGSC1412 / ATCC 700720): argA (Q8ZMB8)
- Scheffersomyces stipitis (strain ATCC 58785 / CBS 6054 / NBRC 10063 / NRRL Y-11545) (Yeast) (Pichia stipitis): PICST_60752 (A3LWC0), ARG2 (A3GG03)
- Schizosaccharomyces japonicus (strain yFS275 / FY16936) (Fission yeast): SJAG_01592 (B6JYD2), arg2 (B6JWC1)
- Schizosaccharomyces pombe (strain 972 / ATCC 24843) (Fission yeast): SPBC1271.14 (O94346), arg6 (O94330)
- Sclerotinia sclerotiorum (strain ATCC 18683 / 1980 / Ss-1) (White mold) (Whetzelinia sclerotiorum): SS1G_00621 (A7E5P6), SS1G_03359 (A7EDG9), arg2 (A7F8R0)
- Serratia proteamaculans (strain 568): argA (A8GIG8)
- Shewanella oneidensis (strain ATCC 700550 / JCM 31522 / CIP 106686 / LMG 19005 / NCIMB 14063 / MR-1): argA (P59292)
- Shigella flexneri: argA (P59293)
- Shouchella clausii (strain KSM-K16) (Alkalihalobacillus clausii): argJ (Q5WEW8)
- Sordaria macrospora (strain ATCC MYA-333 / DSM 997 / K(L3346) / K-hell): SMAC_03990 (D1ZHR9)
- Sorghum bicolor (Sorghum) (Sorghum vulgare): Sb01g039230 (C5WPC2)
- Staphylococcus aureus (strain COL): argJ (Q5HJJ0)
- Staphylococcus aureus (strain MRSA252): argJ (Q6GKC3)
- Staphylococcus aureus (strain MSSA476): argJ (Q6GCU3)
- Staphylococcus aureus (strain MW2): argJ (Q8NYM7)
- Staphylococcus aureus (strain Mu50 / ATCC 700699): argJ (P63575)
- Staphylococcus aureus (strain N315): argJ (P63576)
- Staphylococcus epidermidis (strain ATCC 12228 / FDA PCI 1200): argJ (Q8CSF9)
- Staphylococcus epidermidis (strain ATCC 35984 / DSM 28319 / BCRC 17069 / CCUG 31568 / BM 3577 / RP62A): argJ (Q5HP22)
- Staphylococcus saprophyticus subsp. saprophyticus (strain ATCC 15305 / DSM 20229 / NCIMB 8711 / NCTC 7292 / S-41): argJ (Q4A0N0)
- Streptococcus mutans serotype c (strain ATCC 700610 / UA159): argJ (Q8DV45)
- Streptococcus thermophilus (strain ATCC BAA-250 / LMG 18311): argJ (Q5M5L0)
- Streptococcus thermophilus (strain CNRZ 1066): argJ (Q5M122)
- Streptomyces avermitilis (strain ATCC 31267 / DSM 46492 / JCM 5070 / NBRC 14893 / NCIMB 12804 / NRRL 8165 / MA-4680): argJ (Q828A5)
- Streptomyces clavuligerus: argJ1 (Q9LCS7), argJ2 (P62252), argJ3 (P0DJQ6)
- Streptomyces coelicolor (strain ATCC BAA-471 / A3(2) / M145): argJ (Q8CK24)
- Symbiobacterium thermophilum (strain DSM 24528 / JCM 14929 / IAM 14863 / T): argJ (Q67KC5)
- Synechococcus sp. (strain ATCC 27144 / PCC 6301 / SAUG 1402/1) (Anacystis nidulans): argJ (Q5MZY1)
- Synechocystis sp. (strain ATCC 27184 / PCC 6803 / Kazusa): argJ (P74122)
- Syntrophotalea carbinolica (strain DSM 2380 / NBRC 103641 / GraBd1) (Pelobacter carbinolicus): argJ (Q3A246)
- Talaromyces marneffei (strain ATCC 18224 / CBS 334.59 / QM 7333) (Penicillium marneffei): PMAA_083870 (B6QFZ6), arg2 (B6QS64)
- Talaromyces stipitatus (strain ATCC 10500 / CBS 375.48 / QM 6759 / NRRL 1006) (Penicillium stipitatum): TSTA_118750 (B8M9V7), arg2 (B8M3T8)
- Thalassiosira pseudonana (Marine diatom) (Cyclotella nana): THAPSDRAFT_2779 (B8BVB6)
- Thermobifida fusca (strain YX): argJ (Q47N80)
- Thermosynechococcus vestitus (strain NIES-2133 / IAM M-273 / BP-1): argJ (Q8DHN4)
- Thermotoga maritima (strain ATCC 43589 / DSM 3109 / JCM 10099 / NBRC 100826 / MSB8): argJ (Q9X2A3)
- Thermotoga neapolitana (strain ATCC 49049 / DSM 4359 / NBRC 107923 / NS-E): argJ (Q9Z4S1)
- Thermus thermophilus (strain ATCC 27634 / DSM 579 / HB8): argJ (Q5SJ18)
- Thermus thermophilus (strain ATCC BAA-163 / DSM 7039 / HB27): argJ (P96137)
- Thiobacillus denitrificans (strain ATCC 25259 / T1): argJ (Q3SMQ9)
- Uncinocarpus reesii (strain UAMH 1704) (Gymnoascus siglerae): UREG_04192 (C4JMY4)
- Vanderwaltozyma polyspora (strain ATCC 22028 / DSM 70294 / BCRC 21397 / CBS 2163 / NBRC 10782 / NRRL Y-8283 / UCD 57-17) (Kluyveromyces polysporus): Kpol_1073p15 (A7TPS8), ARG2 (A7TQL5)
- Verticillium alfalfae (strain VaMs.102 / ATCC MYA-4576 / FGSC 10136) (Verticillium wilt of alfalfa) (Verticillium albo-atrum): VDBG_00178 (C9S923)
- Vibrio atlanticus (strain LGP32) (Vibrio splendidus (strain Mel32)): argA (B7VJZ6)
- Vibrio cholerae serotype O1 (strain ATCC 39315 / El Tor Inaba N16961): argA (Q9KPQ0)
- Vibrio parahaemolyticus serotype O3:K6 (strain RIMD 2210633): argA (Q87M87)
- Vibrio vulnificus (strain CMCP6): argA (P59294)
- Vibrio vulnificus (strain YJ016): argA (Q7MIA6)
- Vitis vinifera (Grape): VITISV_037692 (A5AEC8)
- Wolinella succinogenes (strain ATCC 29543 / DSM 1740 / CCUG 13145 / JCM 31913 / LMG 7466 / NCTC 11488 / FDC 602W) (Vibrio succinogenes): argJ (Q7MAC9)
- Yarrowia lipolytica (strain CLIB 122 / E 150) (Yeast) (Candida lipolytica): YALI0E13057g (Q6C627), ARG2 (Q6CEE1)
- Yersinia enterocolitica serotype O:8 / biotype 1B (strain NCTC 13174 / 8081): argA (A1JPB6)
- Yersinia pestis: argA (Q8ZH86)
- Yersinia pestis bv. Antiqua (strain Angola): argA (A9R2Q4)
- Yersinia pestis bv. Antiqua (strain Antiqua): argA (Q1CAR0)
- Yersinia pestis bv. Antiqua (strain Nepal516): argA (Q1CFC4)
- Yersinia pseudotuberculosis serotype I (strain IP32953): argA (Q667G9)
- Yersinia pseudotuberculosis serotype IB (strain PB1/+): argA (B2JZ56)
- Yersinia pseudotuberculosis serotype O:1b (strain IP 31758): argA (A7FFE9)
- Yersinia pseudotuberculosis serotype O:3 (strain YPIII): argA (B1JQD9)
- Zea mays (Maize): C0PF72
- Zygosaccharomyces rouxii (Yeast) (Saccharomyces rouxii): ZYRO0E01232g (C5E3Y4)
- Zymomonas mobilis subsp. mobilis (strain ATCC 31821 / ZM4 / CP4): argJ (Q5NP13)
